Compound: threo-3-Hydroxy-L-aspartate
KEGG compound C11511
Also called: L-threo-3-Hydroxyaspartate

[Properties]
Formula: C4H7NO5
Exact mass: 149.0324
Mol weight: 149.10

[Reactions]
threo-3-Hydroxy-L-aspartate <=> Oxaloacetate + Ammonia (R05758, EC 4.3.1.16)

[Cross-references]
CAS: 7298-99-9
PubChem: 13681
KNApSAcK: C00018064
PDB-CCD: BHD[PDBj]
NIKKAJI: J215.816G
